Pathway figure: Thioesterase-mediated side chain transesterification generates potent Gq signaling inhibitor FR900359
Paper: Thioesterase-mediated side chain transesterification generates potent Gq signaling inhibitor FR900359. Cornelia Hermes, et al. Nat Commun. 2021;12:144. PMC7794379, F1
Possible Mus musculus genes, matched automatically to the figure's text: Gc, te, rh

Caption: a Organization, size and GC content of the frs BGCs from “Ca. B. crenata” and C. vaccinii (gray = NRPS, white = modifying enzyme). b Biosynthetic pathway of 1. First, the NRPS FrsDEFG together with FrsH forms a seven-membered linear peptide chain which is then hydrolyzed and cyclized by FrsGTE to 2. Then, FrsATE catalyzes intermolecular transesterification of N-Pp-Hle synthesized by FrsACAT and FrsH (see Fig. ) onto 2 to yield the final product 1 (or 3). Pp = Propionyl, Ac = Acetyl, Me = Methyl, Hle = l-3-Hydroxyleucine, PLA = Phenyllactic acid, Dha = Dehydroalanine. Domains are abbreviated as: C = condensation A = adenylation, T = thiolation, E = epimerization, MT = methyl transferase. Modules are colored according to their activated amino acid precursors. c Nucleotide alignment of frsA and frsD. All predicted domains and identity are indicated. Prediction of domains was conducted with InterPro (EMBL).
